Reaction: H(+) + sulfoacetaldehyde + L-cysteine = 2-sulfomethyl-L-thioproline + H2O
Mass and charge balanced.
Compounds:
- H(+) (MNXM1; mnx:PROTON), H, charge 1, SMILES [H+]
- sulfoacetaldehyde (MNXM434; chebi:58246), C2H3O4S, charge -1, SMILES O=CCS(=O)(=O)[O-]
- L-cysteine (MNXM738068; chebi:35235), C3H7NO2S, charge 0, SMILES [NH3+][C@@H](CS)C(=O)[O-]
- 2-sulfomethyl-L-thioproline (MNXM5452; chebi:73964), C5H9NO5S2, charge 0, SMILES O=C(O)[C@@H]1CSC(CS(=O)(=O)O)N1
- H2O (WATER; mnx:WATER), H2O, charge 0, SMILES [H]O[H]

The same reaction in each source database:
- BiGG: H2O H2O + 2-(sulfomethyl)thiazolidine-4-carboxylic acid = L-Cysteine + 2-sulfoacetaldehyde
- MetaCyc: sulfoacetaldehyde + L-cysteine => H+ + 2-(sulfomethyl)thiazolidine-4-carboxylate + H2O
- ModelSEED: L-Cysteine + Sulfoacetaldehyde = H2O + 2-(sulfomethyl)thiazolidine-4-carboxylic acid

Names: R232-RXN.c; sulfomethyl thiazolidine synthase

Source identifiers: BiGG SMTZS, MetaCyc R232-RXN, ModelSEED rxn10603
MetaNetX MNXR104455
